UMP biosynthesis via salvage pathway in Clostridioides difficile (strain 630) (Peptoclostridium difficile)

Class: Pyrimidine metabolism

Sub-pathway: UMP from uracil
Step 1 of 1: Uracil phosphoribosyltransferase, gene upp (CD630_34790), UniProt Q180X8, EC 2.4.2.9
  UMP + diphosphate = 5-phospho-alpha-D-ribose 1-diphosphate + uracil [RHEA:13017]
  Cofactors: Mg(2+)
  Regulation: Allosterically activated by GTP.
  Function: Catalyzes the conversion of uracil and 5-phospho-alpha-D-ribose 1-diphosphate (PRPP) to UMP and diphosphate.
  Evidence for the pathway: by sequence model
